A drug

[Properties]
* Formula: C6496H10072N1740O2024S42
* Exact mass: 146184.6967
* Mol weight: 146274.73
* Type: Peptide Monoclonal antibody
* Sequence: (gamma1-heavy chain) QVELVESGGG LVQPGGSLRL SCAASGFTFS SYAMSWVRQA PGKGLEWVSA INASGTRTYY ADSVKGRFTI SRDNSKNTLY LQMNSLRAED TAVYYCARGK GNTHKPYGYV RYFDVWGQGT LVTVSSASTK GPSVFPLAPS SKSTSGGTAA LGCLVKDYFP EPVTVSWNSG ALTSGVHTFP AVLQSSGLYS LSSVVTVPSS SLGTQTYICN VNHKPSNTKV DKKVEPKSCD KTHTCPPCPA PELLGGPSVF LFPPKPKDTL MISRTPEVTC VVVDVSHEDP EVKFNWYVDG VEVHNAKTKP REEQYNSTYR VVSVLTVLHQ DWLNGKEYKC KVSNKALPAP IEKTISKAKG QPREPQVYTL PPSRDELTKN QVSLTCLVKG FYPSDIAVEW ESNGQPENNY KTTPPVLDSD GSFFLYSKLT VDKSRWQQGN VFSCSVMHEA LHNHYTQKSL SLSPGK (kappa-light chain) DIVLTQSPAT LSLSPGERAT LSCRASQSVS SSYLAWYQQK PGQAPRLLIY GASSRATGVP ARFSGSGSGT DFTLTISSLE PEDFATYYCL QIYNMPITFG QGTKVEIKRT VAAPSVFIFP PSDEQLKSGT ASVVCLLNNF YPREAKVQWK VDNALQSGNS QESVTEQDSK DSTYSLSSTL TLSKADYEKH KVYACEVTHQ GLSSPVTKSF NRGEC

[Efficacy]
* Dementia therapeutic agent

[Targets]
* Amyloid beta

This drug is Gantenerumab (USAN/INN).
KEGG drug D09713
Also called: Gantenerumab (genetical recombination) (JAN)

[Comment]
* Treatment of Alzheimer's disease

[Cross-references]
* CAS: 1043556-46-2
* PubChem: 124490453
